Pathway figure: Mechanism of anti-hOrai1 channel monoclonal antibody (mAb) action on the human T-cell
Paper: Monoclonal Antibodies Targeting Ion Channels and Their Therapeutic Potential. Aurélien Haustrate, et al. Front Pharmacol. 2019;10:606. PMC6561378, F1
Possible Homo sapiens genes, matched automatically to the figure's text: NFATC4, NFATC3, PPP3R1, PPP3CA, PPP3CB, PPP3R2, NFATC1, NFAT5, NFATC2, ORAI1, PPP3CC

Caption: The mechanism of anti-hOrai1 channel monoclonal antibody (mAb) action on the human T-cell. mAb binds to the Orai1 extracellular domain and induces either internalization, which may lead to the channel recycling, or it completes degradation via the autophagy pathway. On the other hand, the inhibition of Ora1 channel was demonstrated by decrease in calcium flux. This decrease in calcium flux will affect Ca2+-calmodulin binding, leading to the inhibition of calcium-dependent phosphatase calcineurin. Dephosphorylation of NFAT (nuclear factor of activated T-cells) is a required event for its translocation to the nucleus and activation of gene transcription regulated by NFAT. In both cases, i.e., inhibition or internalization of Orai1, this binding of antibody provokes the impairment of Orai1-mediated signaling, leading to the inhibition of T-cell proliferation and activation, and cytokine production as well.
